Curated chemical-gene interactions, Comparative Toxicogenomics Database
Organism: Rattus norvegicus

Interactions in context:
- VKORC1 protein polymorphism results in decreased susceptibility to the compound (PMID 27117082)

Compound: coumatetralyl (MeSH C004699)
